Reaction: H2O + NADP+ + Butanal <-> H+ + NADPH + Butanoate (SABIO-RK)
MetaNetX Reaction: MNXR130274

Arthrobacter nicotinovorans: aldehyde dehydrogenase (NADP+) (EC 1.2.1.4).
  H2O + NADP+ + Butanal => Butanoate + H+ + NADPH; rate law Ordered Bi Bi; recombinant; pH 8.4, 28 °C; kcat/Km(NADP+) 4.6e+04 M^-1 s^-1, Km(NADP+) 2.2e-05 ± 1.3e-05 M, concentration(unknown compound) 0.005 mg/ml, concentration(NADP+) 1e-07 to 0.1 M, kcat 1.02 ± 0.02 s^-1
  NADP+ + Butanal + H2O => NADPH + Butanoate + H+; rate law Ordered Bi Bi; recombinant; pH 8.4, 28 °C; Km(Butanal) 0.00015 ± 2e-05 M, kcat 0.65 ± 0.08 s^-1, kcat/Km(Butanal) 4300 M^-1 s^-1, concentration(unknown compound) 0.005 mg/ml, concentration(NADP+) 0.0001 M, concentration(Butanal) 2e-07 to 0.02 M
Bacillus subtilis: aldehyde dehydrogenase (NAD+) (EC 1.2.1.3).
  Butanal + NADP+ + H2O => Butanoate + NADPH + H+; rate law Michaelis-Menten; recombinant; pH 7.2, 25 °C; concentration(Butanal) 1e-05 to 0.0005 M, kcat/Km(Butanal) 8000 ± 600 M^-1 s^-1, Vmax 1.7e-05 ± 1e-06 katal g^-1, Km(Butanal) 0.00017 ± 3.6e-05 M, kcat 1.35 ± 0.18 s^-1, concentration(NADP+) 0.0015 M
Escherichia coli: aminobutyraldehyde dehydrogenase (EC 1.2.1.19), patD (P77674). Source: Crystal structure and kinetics identify Escherichia coli YdcW gene product as a medium-chain aldehyde dehydrogenase (PMID 15381418).
  NADP+ + H2O + Butanal => H+ + NADPH + Butanoate; recombinant; pH 7.7, 22 °C; Vmax 0.7167 ± 0.05 s^-1, Vmax/Km(Butanal) 208.3 M^-1 s^-1, concentration(Butanal) 0 to 0.1 M, Km(Butanal) 0.0034 ± 0.0005 M, concentration(unknown compound) 5e-07 to 1e-06 M, concentration(NADP+) 0.0005 M